Pkd2l1 (MGI:MGI:1352448)
GO-CAM causal activity model. Organism: Mus musculus.

Annotated activities:
- Pkd2l1 has monoatomic cation channel activity [physical interaction: PMID 15548533]
- Pkd2l1 has protein binding; input Pkd1 [physical interaction: PMID 15548533]
Other statements:
- Pkd2l1 (located in endoplasmic reticulum) [direct assay: PMID 15548533]
- Pkd2l1 (located in plasma membrane) [physical interaction: PMID 15548533]